Variant: MOCS1 deficiency
KEGG variant 4337v1, Homo sapiens
Type: Loss of function
Gene: MOCS1  molybdenum cofactor biosynthesis protein 1 isoform 7

[Variations]
mutations; OmimVar: 603707

[Networks]
Molybdenum cofactor biosynthesis (nt06025)

[Diseases]
Molybdenum cofactor deficiency (H02311)

[Drugs that target it]
Fosdenopterin (DG03102): D11779 D11780<US>

[References]
Reiss J et al. Genomic structure and mutational spectrum of the bicistronic MOCS1 gene defective in molybdenum cofactor deficiency type A. Hum Genet 103:639-44 (1998) PMID:9921896
